Drug: Ilomastat (USAN/INN)
KEGG drug D03793

## Properties
  Formula: C20H28N4O4
  Exact mass: 388.2111
  Mol weight: 388.46

## Efficacy
  Antineoplastic, Matrix metalloproteinase inhibitor

## Targets
  MMP2
  MMP9

## Pathways of the targets
  Endocrine resistance (hsa01522)
  TNF signaling pathway (hsa04668)
  Leukocyte transendothelial migration (hsa04670)

## Classification
  Target-based classification of drugs > Peptidases and inhibitors > Metallo peptidases > Family M10 > MMP2
  Target-based classification of drugs > Peptidases and inhibitors > Metallo peptidases > Family M10 > MMP9

## Comment
  Treatment of corneal ulcers, inflammatory conditions, and cancers

## Cross-references
  CAS: 142880-36-2
  PubChem: 17397881
  PDB-CCD: GM6[PDBj]
  LigandBox: D03793
  NIKKAJI: J601.478J
